microRNA: hsa-miR-3166
Species: Homo sapiens
Database: miRTarBase
Content: experimentally tested microRNA to target interactions; genes are those of the organism named

Weak evidence from HITS-CLIP, PMID 19536157 (2):
- FRMPD3 (FERM and PDZ domain containing 3)
- PCLO (piccolo presynaptic cytomatrix protein)

Weak evidence from HITS-CLIP, PMID 21572407 (1):
- SLC16A10 (solute carrier family 16 member 10)

Weak evidence from HITS-CLIP, PMID 23313552 (5):
- TSC22D2 (TSC22 domain family member 2)
- AFF1 (ALF transcription elongation factor 1)
- SLC16A9 (solute carrier family 16 member 9)
- PRKAA2 (protein kinase AMP-activated catalytic subunit alpha 2)
- NSA2 (NSA2 ribosome biogenesis factor)

Weak evidence from HITS-CLIP, PMID 23824327 (12):
- CEP72 (centrosomal protein 72)
- CEP97 (centrosomal protein 97)
- FLVCR2 (FLVCR choline and putative heme transporter 2)
- HECTD3 (HECT domain E3 ubiquitin protein ligase 3)
- JPH2 (junctophilin 2)
- MLLT6 (MLLT6, PHD finger containing)
- NAV1 (neuron navigator 1)
- PAQR5 (progestin and adipoQ receptor family member 5)
- PHF19 (PHD finger protein 19)
- PLAAT3 (phospholipase A and acyltransferase 3)
- PLXNA4 (plexin A4)
- TMEM213 (transmembrane protein 213)

Weak evidence from HITS-CLIP, PMID 27418678 (1):
- VSNL1 (visinin like 1)

Weak evidence from PAR-CLIP, PMID 20371350 (7):
ARHGDIA, DNAAF11, MAP2K6, PRC1, TAMALIN, TMEM109, YRDC

Weak evidence from PAR-CLIP, PMID 21572407 (4):
IFNAR2, MYH2, PREPL, UHMK1

Weak evidence from PAR-CLIP, PMID 22012620 (3):
- CYP27C1 (cytochrome P450 family 27 subfamily C member 1)
- PLEKHA6 (pleckstrin homology domain containing A6)
- FSIP2 (fibrous sheath interacting protein 2)

Weak evidence from PAR-CLIP, PMID 22100165 (1):
HACD3

Weak evidence from PAR-CLIP, PMID 22291592 (3):
TGIF2 COL9A1 AGO1

Weak evidence from PAR-CLIP, PMID 23446348 (10):
CSDC2 FERMT2 FKBP5 FOXK2 IGDCC4 NBPF8 PPIL1 PPP1R14C SLC24A4 YWHAZ

Weak evidence from PAR-CLIP, PMID 23592263 (13):
- ABCC5 (ATP binding cassette subfamily C member 5)
- AVL9 (AVL9 cell migration associated)
- CHAC1 (ChaC glutathione specific gamma-glutamylcyclotransferase 1)
- FBXO21 (F-box protein 21)
- MRPS21 (mitochondrial ribosomal protein S21)
- PCCB (propionyl-CoA carboxylase subunit beta)
- RNF38 (ring finger protein 38)
- SETD1B (SET domain containing 1B, histone lysine methyltransferase)
- SLC29A1 (solute carrier family 29 member 1 (Augustine blood group))
- SPAM1 (sperm adhesion molecule 1)
- TMEM64 (transmembrane protein 64)
- U2AF1 (U2 small nuclear RNA auxiliary factor 1)
- VPS28 (VPS28 subunit of ESCRT-I)

Weak evidence from PAR-CLIP, PMID 24398324 (1):
- MBD4 (methyl-CpG binding domain 4, DNA glycosylase)

Weak evidence from PAR-CLIP, PMID 26701625 (15):
- CLDN4 (claudin 4)
- PLXNB1 (plexin B1)
- PDP1 (pyruvate dehydrogenase phosphatase catalytic subunit 1)
- FEM1A (fem-1 homolog A)
- LUZP1 (leucine zipper protein 1)
- TRMT5 (tRNA methyltransferase 5)
- NOC2L (NOC2 like nucleolar associated transcriptional repressor)
- MROH1 (maestro heat like repeat family member 1)
- RALY (RALY heterogeneous nuclear ribonucleoprotein)
- IP6K1 (inositol hexakisphosphate kinase 1)
- COPZ1 (coat protein complex I subunit zeta 1)
- MLLT1 (MLLT1 super elongation complex subunit)
- RPS5 (ribosomal protein S5)
- SEC61A1 (SEC61 translocon subunit alpha 1)
- HMGN2 (high mobility group nucleosomal binding domain 2)

Weak evidence from PAR-CLIP, PMID 27292025 (6):
- COTL1 (coactosin like F-actin binding protein 1)
- HOXA10 (homeobox A10)
- MDK (midkine)
- NPLOC4 (NPL4 homolog, ubiquitin recognition factor)
- POLD3 (DNA polymerase delta 3, accessory subunit)
- RPL23A (ribosomal protein L23a)
